SynGO synapse annotation of Grip1
Organism: Mus musculus
Type: Gene Ontology causal activity model
Rationale: This paper describes experiments on GRIP1/2 double-knockout neurons demonstrating that GRIP1 is required for activity-induced recycling of AMPARs (but not endocytosis or steady-state AMAPR surface levels), and that GRIP1 is associated with endosomes, as well as proteins of the exocyst complex targeting AMPAR-containing endosomes to the membrane. Together, these studies indicate that GRIP1 and 2 are required for AMPAR transport from endosomes to the postsynaptic membrane. Experimental description: from the main text: "neuronal cultures were prepared from GRIP1 conditional (flox/flox) and GRIP2 conventional (-/-) KO mice."

Annotated activities:
1. activity of Grip1 [PMID 20956289]
   part of: neurotransmitter receptor transport, endosome to postsynaptic membrane (occurs in glutamatergic synapse (part of cerebral cortex)) [PMID 20956289]

Gene products: Grip1